11C-Retinol-RALBPs (cpd21796) in ModelSEED biochemistry

formula C20H30OR, charge 0; SMILES *~OC/C=C(C)/C=C\C=C(C)\C=C\C1=C(C)CCCC1(C)C

Synonyms: an 11-cis-retinol-[retinal-binding protein]

MetaCyc 11C-Retinol-RALBPs

Formed in:
- 11-cis-Retinol + Retinaldehyde-binding-proteins <=> 11C-Retinol-RALBPs (rxn22998)
Consumed in:
- NAD + 11C-Retinol-RALBPs <=> NADH + H+ + 11C-Retinal-RALBPs (rxn22993, EC 1.1.1.315)